# RutR2 regulon

Organism: Pseudomonas fluorescens Pf-5
Source: RegPrecise 3
Regulator type: Transcription factor
Regulation mode: repressor
Size: 5 genes in 2 operons
Method: comparative genomics reconstruction; positions are relative to the first gene's start codon

Regulated operons:
Operon pydP-pydC
  Site: TCCTGTCATCGGTGACAGGA at -547 (score 6.6)
  pydP (PFL_2549): Pyrimidine permease in reductive pathway
  pydC (PFL_2550): Beta-ureidopropionase (EC 3.5.1.6)
Operon pydB-pydX-pydA
  Site: TCCTGTCACCGATGACAGGA at -94 (score 6.5)
  pydB (PFL_2548): Dihydropyrimidinase (EC 3.5.2.2)
  pydX (PFL_2547): Pyridine nucleotide-disulphide oxidoreductase associated with reductive pyrimidine catabolism
  pydA (PFL_2546): Dihydropyrimidine dehydrogenase [NADP+] (EC 1.3.1.2); Dihydroorotate dehydrogenase (EC 1.3.3.1)

Biological process: Pyrimidine utilization
Effector: Uracil
Regulator family: TetR
Regulator locus tag: PFL_2545
Regulog: RutR2 - Pseudomonadaceae
